# Nefopam Drug Metabolism (PW132524)

Organism: Homo sapiens
Category: Metabolic

## Summary
Nefopam is a drug that is not metabolized by the human body as determined by current research and biotransformer analysis. Nefopam passes through the liver and is then excreted from the body mainly through the kidney.

## Proteins
Solute carrier organic anion transporter family member 1B1 (SLCO1B1, Q9Y6L6)

## Compounds and other labels in the diagram
Liver

## References
PMID 29126136